Organism: Myxococcus xanthus (strain DK1622)

Member: Phosphate acyltransferase, gene plsX (MXAN_4772), UniProt Q1D339, EC 2.3.1.274
  a fatty acyl-[ACP] + phosphate = an acyl phosphate + holo-[ACP] [RHEA:42292]
  Location: Cytoplasm
  Function: Catalyzes the reversible formation of acyl-phosphate (acyl-PO(4)) from acyl-[acyl-carrier-protein] (acyl-ACP). This enzyme utilizes acyl-ACP as fatty acyl donor, but not acyl-CoA.
  Evidence for the pathway: by sequence model
Member: Glycerol-3-phosphate acyltransferase, gene plsY (MXAN_1457), UniProt Q1DCA9, EC 2.3.1.275
  an acyl phosphate + sn-glycerol 3-phosphate = a 1-acyl-sn-glycero-3-phosphate + phosphate [RHEA:34075]
  Location: Cell inner membrane; Multi-pass membrane protein
  Evidence for the pathway: by sequence model

Pathway: phospholipid metabolism (lipid metabolism) in Myxococcus xanthus (strain DK1622).
